Causal activity model. Organism: Drosophila melanogaster.

1. serotonin:sodium:chloride symporter activity, enabled by Vmat [sequence similarity: GO_REF:0000024]
   serotonin(1+) (located in cytosol) => serotonin(1+) (located in synaptic vesicle) [GO_REF:0000024]
   occurs in: synaptic vesicle membrane (part of serotonergic neuron) [PMID 20053989]
   part of: obsolete serotonin transport [PMID 15849736]
2. serotonin:sodium:chloride symporter activity, enabled by SerT [direct assay: PMID 10404179]
   serotonin(1+) (located in extracellular region) => serotonin(1+) (located in cytosol) [PMID 10404179]
   occurs in: plasma membrane (part of serotonergic neuron) [PMID 8302852]
   part of: serotonin uptake [PMID 16470720]

Gene products: SerT, Vmat

Model: Serotonin loading into synaptic vesicle and reuptake (Dmel)